# RplY regulon

Organism: Escherichia coli K-12 MG1655
Source: RegulonDB 14.5
Regulator type: regulator
Targets: 1 genes (0 activated, 1 repressed, 0 both)
Sequences: binding site in capitals, flanks in lower case

Regulated transcription units and genes:
- rplY: rplY, 50S ribosomal subunit protein L25
    repressor, site agatcacttaCCTGTTGCTGGGTCGCCTGTAGCAGgattaattta at -35.0 from the first gene; strong evidence (site mutation). PMID 25749694
